5alpha-pregnane-3,20-dione,NADPH---hemoprotein reductase:oxygen oxidoreductase (17alpha-hydroxylating)
KEGG reaction R13212

Equation
5alpha-Pregnane-3,20-dione + [Reduced NADPH---hemoprotein reductase] + Oxygen <=> 5alpha-Pregnan-17alpha-ol-3,20-dione + [Oxidized NADPH---hemoprotein reductase] + H2O

Compounds
  H2O (C00001, H2O)
  Oxygen (C00007, O2)
  [Reduced NADPH---hemoprotein reductase] (C03024)
  [Oxidized NADPH---hemoprotein reductase] (C03161)
  5alpha-Pregnane-3,20-dione (C03681, C21H32O2)
  5alpha-Pregnan-17alpha-ol-3,20-dione (C22831, C21H32O3)

Substrate-product pairs
  5alpha-Pregnane-3,20-dione / 5alpha-Pregnan-17alpha-ol-3,20-dione (RC00660)

Pathways
  Steroid hormone biosynthesis (map00140)
  Metabolic pathways (map01100)

Enzymes
  1.14.99.10 Transferred to (EC 1.14.14.19)

Orthologs
  steroid 17alpha-monooxygenase / 17alpha-hydroxyprogesterone deacetylase (CYP17A, K00512): human CYP17A1
